# Imidazole-4-acetaldehyde
KEGG compound C05130
Also called: Imidazole acetaldehyde

## Properties
Formula: C5H6N2O
Exact mass: 110.0480
Mol weight: 110.11

## Reactions
Histamine + Oxygen + H2O <=> Imidazole-4-acetaldehyde + Ammonia + Hydrogen peroxide (R02150, EC 1.4.3.22)
Imidazole-4-acetaldehyde + NAD+ + H2O <=> Imidazole-4-acetate + NADH + H+ (R04065, EC 1.2.1.3)
Imidazol-5-yl-pyruvate <=> Imidazole-4-acetaldehyde + CO2 (R04874)

## Pathways
Histidine metabolism (map00340)
Metabolic pathways (map01100)

## Cross-references
CAS: 645-14-7
PubChem: 7550
NIKKAJI: J417.577H
